EC 1.1.1.279: (R)-3-hydroxyacid-ester dehydrogenase (BRENDA)
Reaction: ethyl (R)-3-hydroxyhexanoate + NADP+ = ethyl 3-oxohexanoate + NADPH + H+
Class: Oxidoreductases > Acting on the CH-OH group of donors > With NAD+ or NADP+ as acceptor
Synonyms: EC 1.2.1.55, reductase, 3-oxo ester (R)-

Protein:
- Saccharomyces cerevisiae [Heidlas 1988]

Substrates and products:
- specific for 3-oxo-esters, no reaction with 3-oxo-acids; Saccharomyces cerevisiae [Heidlas 1988]
- ethyl 3-oxobutanoate + NADPH -> ethyl (R)-3-hydroxybutanoate + NADP+; Saccharomyces cerevisiae [Heidlas 1988]
- ethyl 3-oxohexanoate + NADPH -> ethyl (R)-3-hydroxyhexanoate + NADP+; Saccharomyces cerevisiae [Heidlas 1988]

Cofactors:
- NADPH (specific for); Saccharomyces cerevisiae [Heidlas 1988]

Inhibitors (-):
- 8-hydroxyquinoline 5-sulfonic acid; Saccharomyces cerevisiae [Heidlas 1988]
- HgCl2; Saccharomyces cerevisiae [Heidlas 1988]
- o-phenanthroline; Saccharomyces cerevisiae [Heidlas 1988]

KM:
- 17 mM for ethyl 3-oxobutanoate; Saccharomyces cerevisiae [Heidlas 1988]
- 2 mM for ethyl 3-oxohexanoate; Saccharomyces cerevisiae [Heidlas 1988]

Specific activity:
- 1.958 µmol/min/mg; Saccharomyces cerevisiae [Heidlas 1988]

Localisation:
- cytosol; Saccharomyces cerevisiae [Heidlas 1988]

Subunits:
- oligomer (x * 210000 + x * 200000, SDS-PAGE); Saccharomyces cerevisiae [Heidlas 1988]

Molecular weight:
- 200000 Da (x * 210000 + x * 200000, SDS-PAGE); Saccharomyces cerevisiae [Heidlas 1988]
- 210000 Da (x * 210000 + x * 200000, SDS-PAGE); Saccharomyces cerevisiae [Heidlas 1988]
- 780000-800000 Da (gel filtration); Saccharomyces cerevisiae [Heidlas 1988]

pH optimum:
- 6.1; Saccharomyces cerevisiae [Heidlas 1988]

pH range:
- 7.5 (rapid decrease of activity above); Saccharomyces cerevisiae [Heidlas 1988]

Purification:
- using streptomycin sulfate treatment, Sephadex G-25 filtration, DEAE-Sepharose CL-6B chromatography, Sephadex G-150 filtration, Sepharose 6B filtration and hydroxyapatite chromatography; Saccharomyces cerevisiae [Heidlas 1988]

References:
[Heidlas 1988] Heidlas, J.; Engel, K.H.; Tressl, R. Purification and characterization of two oxidoreductases involved in the enantioselective reduction of 3-oxo, 4-oxo and 5-oxo esters in bakers yeast (1988), Eur. J. Biochem., 172, 633-639.